MNXR174740: monosaccharide-transporting ATPase

Reaction: alpha-D-lyxopyranose [side 1] + H(+) [side 1] + ADP [side 1] + phosphate [side 1] = alpha-D-lyxopyranose [side 2] + ATP [side 1] + H2O [side 1]
Mass and charge balanced. Transport between compartments.
Compounds:
- alpha-D-lyxopyranose (MNXM1368631; chebi:28543), C5H10O5, charge 0, SMILES O[C@@H]1[C@H](O)[C@@H](O)OC[C@H]1O
- H(+) (MNXM1; mnx:PROTON), H, charge 1, SMILES [H+]
- ADP (MNXM40333; chebi:456216), C10H12N5O10P2, charge -3, SMILES NC1=NC=NC2=C1N=CN2[C@@H]1O[C@H](COP(=O)([O-])OP(=O)([O-])[O-])[C@@H](O)[C@H]1O
- phosphate (MNXM9; chebi:43474), HO4P, charge -2, SMILES [H]OP(=O)([O-])[O-]
- ATP (MNXM3; chebi:30616), C10H12N5O13P3, charge -4, SMILES NC1=NC=NC2=C1N=CN2[C@@H]1O[C@H](COP(=O)([O-])OP(=O)([O-])OP(=O)([O-])[O-])[C@@H](O)[C@H]1O
- H2O (WATER; mnx:WATER), H2O, charge 0, SMILES [H]O[H]
EC numbers: 3.6.3.17 (Transferred entry: 7.5.2.8)

The same reaction in each source database:
- ModelSEED rxn18418 (monosaccharide-transporting ATPase; 3.6.3.17-RXN.ce.metaexp.CPD-227_CPD-227; ATP phosphohydrolase (monosaccharide-importing)): H2O [inside] + ATP [inside] + alpha-D-Lyxose [outside] = ADP [inside] + Phosphate [inside] + H+ [inside] + alpha-D-Lyxose [inside]
- ModelSEED rxn18468 (monosaccharide-transporting ATPase; 3.6.3.17-RXN.ce.metaexp.LYXOSE_LYXOSE; ATP phosphohydrolase (monosaccharide-importing)): H2O [inside] + ATP [inside] + D-Lyxose [outside] = ADP [inside] + Phosphate [inside] + H+ [inside] + D-Lyxose [inside]
